(R)-3-Hydroxy-3-methyl-2-oxopentanoate (cpd10162) in ModelSEED biochemistry

formula C6H9O4, charge -1, mass 145.0; SMILES CCC(C)(O)C(=O)C(=O)[O-]; InChIKey YJVOWRAWFXRESP-ZCFIWIBFSA-M

Synonyms: (3R)-3-hydroxy-3-methyl-2-oxopentanoate; (R)-3-hydroxy-3-methyl-2-oxovalerate

KEGG C14463; MetaCyc CPD-15104; ChEBI 49257

Formed in:
- NADP + 2,3-Dihydroxy-3-methylvalerate <=> NADPH + H+ + (R)-3-Hydroxy-3-methyl-2-oxopentanoate (rxn03435, EC 1.1.1.86)
- 2-Aceto-2-hydroxybutanoate <=> (R)-3-Hydroxy-3-methyl-2-oxopentanoate (rxn03436, EC 1.1.1.86, 5.4.99.3)